# AGRN-LRP4-MUSK, neuromuscular junction development complex
Organism: Homo sapiens
Complex Portal accession: CPX-27465
Assembly: Heterotrimer

Orchestrates post-synaptic differentiation at the neuromuscular junction (NMJ). Formation of the complex promotes MUSK activation and downstream signalling required for acetylcholine receptor (AChR) clustering, maturation of the postsynaptic membrane, and stabilization of the NMJ. AGRN binds the extracellular domain of LRP4, which acts as a co-receptor and scaffold for MUSK, facilitating assembly of an active signalling complex and enhancing AGRN-dependent MUSK activation. Essential for neuromuscular synaptogenesis and maintenance; disruption of complex formation impairs NMJ development and function.

Properties: The arc-shaped co-receptor LRP4 simultaneously recruits both the neuron-secreted AGRN and the muscle-specific receptor tyrosine kinase MUSK to its central cavity, acting as a clamp to promote a direct interaction between AGRN and MUSK, significantly increasing their binding affinity. AGRN binding to LRP4 is a key requirement in MUSK activation and initiation of downstream signalling. AGRN's (ELTNEIPA, Z8) splice insert is critical for productive LRP4 engagement and synaptogenic activity.

Gene Ontology: transmembrane receptor protein tyrosine kinase activity (GO:0004714); neuromuscular junction development (GO:0007528); regulation of skeletal muscle acetylcholine-gated channel clustering (GO:1904393); protein tyrosine phosphatase complex (GO:1904096); synaptic membrane (GO:0097060)

Components:
- AGRN (Agrin, UniProt O00468), 1 copy
- MUSK (Muscle, skeletal receptor tyrosine-protein kinase, UniProt O15146), 1 copy
- LRP4 (Low-density lipoprotein receptor-related protein 4, UniProt O75096), 1 copy

EC: 2.7.10.1
Rhea reactions: RHEA:10596
Reactome: R-HSA-2467620
PDB structures: pdb_00008s9p
Evidence: physical interaction evidence used in manual assertion (ECO:0000353); emdb:EMD-40241
References: PMID 23178848, PMID 37252960